Pathway figure: Pathobiology of inherited biliary diseases: a roadmap to understand acquired liver diseases
Paper: Pathobiology of inherited biliary diseases: a roadmap to understand acquired liver diseases. Luca Fabris, et al. Nat Rev Gastroenterol Hepatol. 2019 Aug;16(8):497-511. PMC6661007, F3
Text mining of the figure suggests these Homo sapiens genes: STAT3, NLRP3, CXCL1, CXCL10, CXCL12

Caption: Liver disease in autosomal recessive polycystic kidney disease (ARPKD), which is caused by mutations in the PKHD1 gene (encoding fibrocystin (FPC)), is characterized by cystic dysgenesis of the intrahepatic bile ducts that retain an immature phenotype reminiscent of the embryonic biliary structures (ductal plate malformations). The disease is associated with progressive portal fibrosis, leading to portal hypertension and related complications. In FPC-defective cholangiocytes, increased levels of cAMP activate protein kinase A (PKA)-dependent phosphorylation of β-catenin (β-Cat) at Ser675 that leads to the nuclear translocation of pSer675β-catenin and transcriptional activation. This mechanism mediates the secretion of CXC-chemokine ligand 1 (CXCL1), CXCL10 and CXCL12 that recruit inflammatory cells, mostly M1 and then M2 macrophages, around the cystic epithelium. Macrophages secrete transforming growth factor-β (TGFβ) and TNF and stimulate the expression of αVβ6 integrins on cystic cholangiocytes that in turn activate latent TGFβ. CXCL10 secretion is further increased by the production of IL-1β through the activation of the Janus kinase (JAK)–signal transducer and activator of transcription 3 (STAT3) pathway. IL-1β secretion is mediated by an activated inflammasome. Signalling molecules that are druggable are highlighted in bold and detailed in . ASC, apoptosis-associated speck-like protein containing a CARD; NF-κB, nuclear factor-κB; NLRP3, NOD-, LRR- and pyrin domain-containing 3.
